Propanoate metabolism in Haemonchus contortus
Subsystem of Haecon_GEMv05, a genome-scale metabolic model of Haemonchus contortus. It holds 25 reactions and 28 genes.

1. Propanoate:CoA ligase (AMP-forming), EC 6.2.1.17, 6.2.1.1, 3.1.2.2
   ATP + CoA + propanoate → AMP + PPi + propanoyl-CoA  (cytosol)
   Genes: V3C99_001327
   Evidence: PMID 11013297, 10843999, 11150295, 1924964, 2009071, 7341659

2. Propionyladenylate:CoA propionyltransferase, EC 6.2.1.17, 6.2.1.1
   AMP + H+ + propanoyl-CoA ⇌ CoA + propinol adenylate  (cytosol)
   Genes: V3C99_001327
   Evidence: PMID 10843999, 1924964, 2009071, 2884217, 7341659

3. propanoyl-CoA:oxaloacetate C-propanoyltransferase (thioester-hydrolysing, 1-carboxyethyl-forming)
   H2O + OAA + propanoyl-CoA → 2-methylcitrate + CoA + H+  (cytosol)

4. Propanoate:CoA ligase (AMP-forming), EC 6.2.1.17
   ATP + CoA + propanoate → AMP + PPi + propanoyl-CoA  (mitochondria)
   Genes: V3C99_001327
   Evidence: PMID 10843999, 11150295, 1924964, 2009071, 7341659

5. MAR03212, EC 1.3.99.3, 1.3.8.7
   FAD + propanoyl-CoA → acrylyl-CoA + FADH2  (mitochondria)
   Genes: V3C99_011767 or V3C99_014903 or V3C99_014905 or V3C99_014992
   Evidence: PMID 10502673, 3597357, 4062874

6. Formation of 2-Methyl-3-Oxo-Valeryl Coa, EC 2.3.1.9
   2 propanoyl-CoA ⇌ CoA + 2-Methyl-3-Oxo-Valeryl Coenzyme A  (mitochondria)
   Genes: V3C99_011432

7. Formation of 2-Methyl-3-Oxo-Valerate
   H2O + 2-Methyl-3-Oxo-Valeryl Coenzyme A → CoA + H+ + 2-Methyl-3-Oxo-Valerate  (mitochondria)

8. malonyl-CoA carboxy-lyase (acetyl-CoA-forming), EC 4.1.1.9
   H+ + malonyl-CoA → acetyl-CoA + CO2  (cytosol)
   Genes: V3C99_005741
   Evidence: PMID 101148, 10455107, 15003260, 4180063, 4731972, 5578610, 9869665

9. malonyl-CoA carboxy-lyase (acetyl-CoA-forming), EC 4.1.1.9
   H+ + malonyl-CoA → acetyl-CoA + CO2  (mitochondria)
   Genes: V3C99_005741
   Evidence: PMID 101148, 10455107, 15003260, 4180063, 4731972, 5578610, 9869665

10. malonyl-CoA carboxy-lyase (acetyl-CoA-forming), EC 4.1.1.9
   H+ + malonyl-CoA → acetyl-CoA + CO2  (peroxisome)
   Genes: V3C99_005741
   Evidence: PMID 101148, 10455107, 15003260, 4180063, 4731972, 5578610, 9869665

11. ATP:propanoate adenylyltransferase, EC 6.2.1.1, 6.2.1.17
   ATP + H+ + propanoate → PPi + propinol adenylate  (cytosol)
   Genes: V3C99_001327
   Evidence: PMID 10843999, 1924964, 2009071, 2884217, 7341659

12. ATP:propanoate adenylyltransferase, EC 6.2.1.1, 6.2.1.17
   ATP + H+ + propanoate → PPi + propinol adenylate  (mitochondria)
   Genes: V3C99_001327
   Evidence: PMID 10843999, 1924964, 2009071, 2884217, 7341659

13. Acetoacetate carboxy-lyase (acetone-forming), EC 4.1.1.4
   acetoacetate + H+ → acetone + CO2  (mitochondria)
   Evidence: PMID 4076528, 4624981, 963888

14. MAR04741, EC 3.1.2.4
   3-hydroxypropionyl-CoA + H2O → CoA + H+ + hydracrylate  (mitochondria)
   Genes: V3C99_000787
   Evidence: PMID 10989434, 8188708, 8824301

15. 3-hydroxypropanoate:NAD+ oxidoreductase, EC 1.1.1.59
   hydracrylate + NAD+ → 3-oxopropanoate + H+ + NADH  (mitochondria)
   Genes: V3C99_011012
   Evidence: PMID 13672942

16. 3-Oxopropanoate:NAD+ oxidoreductase (decarboxylating, CoA-acetylating), EC 1.2.1.18, 1.2.1.27
   3-oxopropanoate + CoA + NAD+ → acetyl-CoA + CO2 + NADH  (mitochondria)
   Genes: V3C99_011242
   Evidence: PMID 10989432, 1527093, 2768248, 4285894

17. 3-oxopropionyl-CoA:NAD+ oxidoreductase
   2 H+ + malonyl-CoA + NADPH ⇌ H2O + NADP+ + 3-oxopropionyl-CoA  (mitochondria)

18. 3-hydroxypropionyl-CoA:NADP+ oxidoreductase, EC 1.1.1.-
   3-hydroxypropionyl-CoA + NADP+ ⇌ H+ + NADPH + 3-oxopropionyl-CoA  (mitochondria)
   Genes: V3C99_000626 or V3C99_003719 or V3C99_003720 or V3C99_006736 or V3C99_007365 or V3C99_007366 or V3C99_007367 or V3C99_007720 or V3C99_007878 or V3C99_010602 or V3C99_013074 or V3C99_015227 or V3C99_015458 or V3C99_015840 or V3C99_019223

19. 3-Hydroxypropionate Dehydrogenase, EC 1.1.1.59
   NAD+ + hydracrylate ⇌ H+ + NADH + 3-oxopropanoate  (cytosol)
   Evidence: PMID 4507604

20. Acetate Coenzyme A Ligase (ADP-Forming), EC 6.2.1.13
   ATP + CoA + propanoate → ADP + Pi + propanoyl-CoA  (cytosol)
   Genes: V3C99_001327
   Evidence: PMID 10843999

21. 2-Methylisocitrate Dehydratase, EC 4.2.1.99
   H2O + (Z)-But-2-Ene-1,2,3-Tricarboxylate ⇌ (2S,3R)-3-Hydroxybutane-1,2,3-Tricarboxylate  (cytosol)
   Evidence: PMID 7675781, 856801

22. Formation of 2-Methyl-3-Hydroxy-Valerate
   H+ + NADH + 2-Methyl-3-Oxo-Valerate ⇌ NAD+ + 2-Methyl-3-Hydroxy-Valerate  (cytosol)

23. MAR03800, EC 1.2.4.4
   2-oxobutyrate + H+ + thiamin-PP → CO2 + 2-(1-hydroxypropyl)thiamine diphosphate  (mitochondria)
   Genes: V3C99_000751 and V3C99_003430
   Evidence: PMID 2649080, 283398, 3718468, 9381974

24. MAR20177, EC 1.2.4.4
   lipoamide + 2-(1-hydroxypropyl)thiamine diphosphate → thiamin-PP + S-propanoyldihydrolipoamide  (mitochondria)
   Genes: V3C99_000751 and V3C99_003430 and V3C99_012238
   Evidence: PMID 29752936

25. MAR20178, EC 1.2.4.4
   CoA + S-propanoyldihydrolipoamide → dihydrolipoamide + propanoyl-CoA  (mitochondria)
   Genes: V3C99_012238
   Evidence: PMID 3718468

Genes: V3C99_001327, V3C99_011767, V3C99_014903, V3C99_014905, V3C99_014992, V3C99_000751, V3C99_003430, V3C99_005741, V3C99_011242, V3C99_011012, V3C99_000787, V3C99_000626, V3C99_003719, V3C99_003720, V3C99_006736, V3C99_007365, V3C99_007366, V3C99_007367, V3C99_007720, V3C99_007878, V3C99_010602, V3C99_013074, V3C99_015227, V3C99_015458, V3C99_015840, V3C99_019223, V3C99_011432, V3C99_012238